EC 2.1.1.143: 24-methylenesterol C-methyltransferase

Other names: 24-methylenelophenol C-24(1)-methyltransferase; SMT2
Class: Transferases (EC 2.-.-.-) > Transferring one-carbon groups (EC 2.1.-.-) > Methyltransferases (EC 2.1.1.-)
Reaction catalysed:
- 24-methylidenelophenol + S-adenosyl-L-methionine = (Z)-24-ethylidenelophenol + S-adenosyl-L-homocysteine + H(+)
Rhea reactions: 24-methylidenelophenol + S-adenosyl-L-methionine = (Z)-24-ethylidenelophenol + S-adenosyl-L-homocysteine + H(+) (RHEA:21044)
Comments:
- This is the second methylation step of plant sterol biosynthesis (cf. EC 2.1.1.142).
Pathways recorded on its proteins:
- Steroid biosynthesis; sterol biosynthesis (3)

Swiss-Prot proteins (3 in 2 organisms):
- Arabidopsis thaliana (Mouse-ear cress): SMT2 (Q39227), SMT3 (Q94JS4)
- Oryza sativa subsp. japonica (Rice): Smt2-1 (O82427)
